SCP2 (Homo sapiens): relations recorded in PathBank
These relations were computed from reaction records, so a cited paper may support only one of the underlying steps.

SCP2 catalyses a step that follows the step catalysed by AGPS [PMID 1703300, 8186247, 8656081, 9245689, 9536089, 10215861 and 5 more]; CPT2 [PMID 1528846, 10706581]; CRAT [PMID 1703300, 2351134, 3759988, 7654220, 7829107, 8656081 and 9 more]; CROT [PMID 2005, 1703300, 7829107, 8656081, 9245689, 10486279 and 8 more]; GNPAT [PMID 1703300, 8186247, 8656081, 9245689, 9459311, 9536089 and 6 more].
SCP2 catalyses a step that precedes the step catalysed by CRAT [PMID 1703300, 2351134, 3759988, 7654220, 7829107, 8656081 and 9 more].